PADI2 (Homo sapiens): relations recorded in HumanCyc
Pathway Commons derived these pairs by rule from the database's reactions. Any PMIDs belong to those reactions, and may not test the pair.

PADI2 catalyses a step that follows the step catalysed by ADPRH [PMID 12392711]; KDM3A [PMID 12392711, 16603237, 27337104]; KDM5C [PMID 12392711, 27337104]; KDM6B [PMID 12392711, 27337104]; PARK7 [PMID 12392711, 25416785].
PADI2 catalyses a step that precedes the step catalysed by CPS1 [PMID 6249820, 7248316, 12392711]; GLUL [PMID 8551033, 9359847, 12392711]; GMPR [PMID 12392711]; GMPR2 [PMID 12392711]; GNPDA1 [PMID 12392711]; GNPDA2 [PMID 12392711].